Protein: BLNK (B cell linker)
Organism: Homo sapiens
Source: PhosphoSitePlus regulatory sites
Protein type: Adaptor/scaffold
UniProt: Q8WV28

Modified sites with a known effect (7):
- Y72 phosphorylation: SDDFDSDyENPDEHS | function: molecular association, regulation | process: transcription, altered | protein binding: PLCG1 (induced); PLCG2 (induced); Btk (induced); NCK2 (induced); VAV1 (induced) | PMID 12456653; 9697839
- Y84 phosphorylation: EHSDSEMyVMPAEEN | function: molecular association, regulation | process: transcription, altered | protein binding: PLCG1 (induced); PLCG2 (induced); Btk (induced); NCK2 (induced); VAV1 (induced) | PMID 12456653; 9697839
- Y96 phosphorylation: EENADDSyEPPPVEQ | function: molecular association, regulation | process: transcription, altered | protein binding: PLCG1 (induced); PLCG2 (induced); Btk (induced); NCK2 (induced); VAV1 (induced) | PMID 12456653; 9697839
- T152 phosphorylation: EKARLTStLPALTAL | function: molecular association, regulation; protein conformation | protein binding: 14-3-3 sigma (induced); 14-3-3 zeta (induced); 14-3-3 gamma (induced) | PMID 33176192
- Y178 phosphorylation: LLEDEADyVVPVEDN | function: molecular association, regulation | process: transcription, altered | protein binding: PLCG1 (induced); PLCG2 (induced); Btk (induced); NCK2 (induced); VAV1 (induced) | PMID 12456653; 9697839
- Y189 phosphorylation: VEDNDENyIHPTESS | function: molecular association, regulation | process: transcription, altered | protein binding: PLCG1 (induced); Btk (induced); NCK2 (induced); VAV1 (induced) | note: Sites mutated alone and in combination (Y189,Y178and Y96) prevented binding of PLCG1 and mobization of Ca2+. For NF-AT transcriptional activity Y103,Y194 and Y205 residues were necessary.Tyrosine phosphoryation of BLNK induces MAPK activation. | PMID 12456653
- S285 phosphorylation: AERHRGSsHRQEAVQ | function: molecular association, regulation | protein binding: 14-3-3 sigma (induced); 14-3-3 zeta (induced); 14-3-3 gamma (induced) | PMID 33176192
